Organism: Homo sapiens
Source: GPCRdb, functional category of intercellular communication
Parent category: receptor

Members (3):
OR3A1, OR3A2, OR3A3

Category: class o2 tetrapod specific odorant odorant odorant family 3